Drug: Nonivamide (INN)
KEGG drug D08282
Also called: Nonanoic acid vanillylamide; Hansaplast (TN)

Properties:
* Formula: C17H27NO3
* Exact mass: 293.1991
* Mol weight: 293.40

Efficacy:
* Analgesic (topical), Anti-inflammatory, Transient receptor potential (TRP) channel agonist

Targets:
* TRPV1

Pathways of the targets:
* Neuroactive ligand-receptor interaction (hsa04080)

Classification:
* Classification of Japanese OTC drugs > Agents for integumentary system > 57 Analgesic, antipruritic, astringent, and anti-inflammatory remedies (incl. gel patches)
* Risk category of Japanese OTC drugs > Third-class OTC drugs > Inorganic and organic chemicals > Nonanoic acid vanillylamide
* Target-based classification of drugs > Ion channels > Voltage-gated ion channels > Transient receptor potential channels > TRPV1

Comment:
* Capsaicin synthetic analog

Cross-references:
* CAS: 2444-46-4
* PubChem: 96024969
* LigandBox: D08282
* NIKKAJI: J7.575B
